# Heterotrimeric G protein complex (GNAS-L, GNB1, GNGT1)

Organism: Homo sapiens
Source: CORUM
Cell line: Sf9 cells
Purification: coimmunoprecipitation
Reference: PMID 25733868

GNAS is alternatively spliced, the variant in this complex is GNAS-L.

Subunits (3):
- GNB1 (G protein subunit beta 1): Guanine nucleotide-binding protein G(I)/G(S)/G(T) subunit beta-1
- GNAS (GNAS complex locus): Guanine nucleotide-binding protein G(s) subunit alpha isoforms short
- GNGT1 (G protein subunit gamma transducin 1): Guanine nucleotide-binding protein G(T) subunit gamma-T1

Synonyms: GNAS-L-GNB1-GNG1 complex; G protein alpha-beta-gamma trimer; G-protein alpha(s)-L-beta1-gamma1 complex
Functions: heterotrimeric G-protein complex; signal transduction; regulation of G protein-coupled receptor signaling pathway
